Aubry1995 - Multi-compartment model of fluid-phase endocytosis kinetics in Dictyostelium discoideum (BioModels BIOMD0000000986)

Organism: Dictyostelium discoideum AX2
Publication: doi:10.1007/BF00713556
Annotated as: GO:0006897

Fluid-phase endoeytosis (pinocytosis) kinetics were studied in Dictyostelium discoideum amoebae from the axenic strain Ax-2 that exhibits high rates of fluid-phase endoeytosis when cultured in liquid nutrient media. Fluorescein-labelled dextran (FITC-dextran) was used as a marker in continuous uptake- and in pulse-chase exocytosis experiments. In the latter case, efflux of the marker was monitored on cells loaded for short periods of time and resuspended in marker-free medium. A multicompartmental model was developed which describes satisfactorily fluid-phase endocytosis kinetics. In particular, it accounts correctly for the extended latency period before exocytosis in pulse-chase experiments and it suggests the existence of some sorts of maturation stages in the pathway.

Compartments: Dictyostelium discoideum AX2 (size 1) 

Species
- FITC_Dextran_single_compartment_model: initial 0; fixed; CHEBI:52071; CHEBI:37926
- Pyranine_single_compartment_model: initial 0; fixed; CHEBI:52083
- FITC_Dextran_three_compartment_model_compartment_1: initial 0; CHEBI:37926; CHEBI:52071
- FITC_Dextran_three_compartment_model_compartment_2: initial 0; CHEBI:37926; CHEBI:52071
- FITC_Dextran_three_compartment_model_compartment_3: initial 0; CHEBI:52071; CHEBI:37926
- Pyranine_three_compartment_model_compartment_1: initial 0; CHEBI:52083
- Pyranine_three_compartment_model_compartment_2: initial 0; CHEBI:52083
- Pyranine_three_compartment_model_compartment_3: initial 0; CHEBI:52083

Reactions
1. FITC_Dextran_influx_rate: (nothing) => FITC_Dextran_three_compartment_model_compartment_1
   rate = Dictyostelium_discoideum_AX2 * Constant_flux__irreversible(FITC_Dextran_influx_rate)
   GO:0098657
2. FITC_Dextran_transfer_between_endo_lysosomal_compartments_1_and_2: FITC_Dextran_three_compartment_model_compartment_1 => FITC_Dextran_three_compartment_model_compartment_2
   rate = Dictyostelium_discoideum_AX2 * lambda_compartment_1 * FITC_Dextran_three_compartment_model_compartment_1
   GO:0098927
3. FITC_Dextran_transfer_between_endo_lysosomal_compartments_2_and_3: FITC_Dextran_three_compartment_model_compartment_2 => FITC_Dextran_three_compartment_model_compartment_3
   rate = Dictyostelium_discoideum_AX2 * lambda_compartment_2 * FITC_Dextran_three_compartment_model_compartment_2
   GO:0098927
4. FITC_Dextran_efflux_rate: FITC_Dextran_three_compartment_model_compartment_3 => (nothing)
   rate = Dictyostelium_discoideum_AX2 * lambda_compartment_3 * FITC_Dextran_three_compartment_model_compartment_3
   GO:0140352
5. Pyranine_influx_rate: (nothing) => Pyranine_three_compartment_model_compartment_1
   rate = Dictyostelium_discoideum_AX2 * Rate_Law_for_reaction_4(Pyranine_addition_trigger, Pyranine_influx_rate)
   GO:0098657
6. Pyranine_transfer_between_endo_lysosomal_compartments_1_and_2: Pyranine_three_compartment_model_compartment_1 => Pyranine_three_compartment_model_compartment_2
   rate = Dictyostelium_discoideum_AX2 * lambda_compartment_1 * Pyranine_three_compartment_model_compartment_1
   GO:0098927
7. Pyranine_transfer_between_endo_lysosomal_compartments_2_and_3: Pyranine_three_compartment_model_compartment_2 => Pyranine_three_compartment_model_compartment_3
   rate = Dictyostelium_discoideum_AX2 * lambda_compartment_2 * Pyranine_three_compartment_model_compartment_2
   GO:0098927
8. Pyranine_efflux_rate: Pyranine_three_compartment_model_compartment_3 => (nothing)
   rate = Dictyostelium_discoideum_AX2 * lambda_compartment_3 * Pyranine_three_compartment_model_compartment_3
   GO:0140352

Rules and equations
- FITC_Dextran_single_compartment_model = FITC_Dextran_max_uptake_rate * (1 - exp((-lambda_single_compartment_model_FITC_Dextran) * time))
- Pyranine_single_compartment_model = Pyranine_addition_trigger * Pyranine_max_uptake_rate * (1 - exp((-lambda_single_compartment_model_Pyranine) * (time - 90)))
- Total_FITC_Dextran = FITC_Dextran_three_compartment_model_compartment_1 + FITC_Dextran_three_compartment_model_compartment_2 + FITC_Dextran_three_compartment_model_compartment_3
- Total_Pyranine = Pyranine_three_compartment_model_compartment_1 + Pyranine_three_compartment_model_compartment_2 + Pyranine_three_compartment_model_compartment_3

Functions
- Constant_flux__irreversible(v) = v
- Rate_Law_for_reaction_4(trigger_v, flux) = trigger_v * flux

Parameters
FITC_Dextran_max_uptake_rate = 585; lambda_single_compartment_model_FITC_Dextran = 0.016; Pyranine_max_uptake_rate = 578; lambda_single_compartment_model_Pyranine = 0.01; Pyranine_addition_trigger = 0; FITC_Dextran_influx_rate = 6.7; lambda_compartment_1 = 0.037; lambda_compartment_2 = 0.037; lambda_compartment_3 = 0.035; Pyranine_influx_rate = 5.3

Events
- Addition_of_Pyranine: when time > 90, set Pyranine_addition_trigger = 1